Type: peptide

Targets:
FPR1 [Fpr1] (agonist, full agonist; pEC50 4.7; mouse; PMID 10477558, 18606697)
FPR1 [FPR1] (agonist, full agonist, selective; pEC50 10.1-10.2; human; PMID 1262785, 7387981)
FPR2 [FPR2] (agonist, full agonist; pKd 6.4; human; PMID 8349692)

Ligand: fMet-Leu-Phe